MNXR134769: reaction in the MetaNetX namespace

Reaction: superoxide + (6'R)-beta,epsilon-carotene = lutein
Not balanced or not checked.
Compounds:
- superoxide (MNXM1107906; chebi:18421), O2, charge -1, SMILES [O][O-]
- (6'R)-beta,epsilon-carotene (MNXM731660; chebi:35147), C40H56, charge 0, SMILES CC1=CCCC(C)(C)[C@H]1/C=C/C(C)=C/C=C/C(C)=C/C=C/C=C(C)/C=C/C=C(C)/C=C/C1=C(C)CCCC1(C)C
- lutein (MNXM1371524; chebi:28838), C40H56O2, charge 0, SMILES CC1=C[C@H](O)CC(C)(C)[C@H]1/C=C/C(C)=C/C=C/C(C)=C/C=C/C=C(C)/C=C/C=C(C)/C=C/C1=C(C)C[C@@H](O)CC1(C)C

The same reaction in each source database:
- ModelSEED rxn04773: O2- + alpha-Carotene = Lutein
